Curated chemical-gene interactions, Comparative Toxicogenomics Database
Organism: Mus musculus

Effects on cell and tissue processes:
- the compound results in increased DNA catabolic process, endonucleolytic, in Urinary Bladder (PMID 12160896)
- the compound results in increased DNA catabolic process, endonucleolytic, in Stomach (PMID 12160896)
- the compound results in increased DNA catabolic process, endonucleolytic, in Colon (PMID 12160896)

Compound: phloxine (MeSH C085059)
